Type: complex
Organism: Homo sapiens

Targets:
1. [this complex] up-regulates the quantity of sodium(1+) (chemical) by relocalization. PMID 26042603

Regulator: Nax cation channel complex, SCN1B-SCN2B variant
Identifier: SIGNOR-C586
Members: SCN7A, SCN2B, SCN1B